# Operon: Glucuronate Pathway Inactivation IV (SMP0002278, PW002346)

Organism: Escherichia coli
Category: Protein

## Summary
The glucuronate pathway operon is a bicistronic operon consisting of the genes uxuA and uxuB. The transcription of this operon is activated by CRP-cAMP DNA-binding transcriptional dual regulator binding to -57.5 or -142.5 bp off the promoter. The transcription of the operon can be repressed by multiple means: -UxuR (UxuR DNA-binding transcriptional repressor) binding -159.5 or -53.5 off the promoter -ExuR (ExuR DNA-binding transcriptional repressor) binding to -159.5 or -53.5 off the promoter -OxyR (OxyR DNA-binding transcriptional dual regulator) binding to -54 or -32 off the promoter

## Proteins
Exu regulon transcriptional regulator (exuR, P0ACL2)

## Reactions and transport
1. Exu regulon transcriptional regulator (exuR) => Exu regulon transcriptional regulator (exuR) (the change is not specified)